Possible Homo sapiens genes, matched automatically to the figure's text: CCL2, PES1, TNF, IL18, NLRP3, NFKBIA

Caption: A schematic representation of the proposed model: possible mechanism of Gm4419 via the NF-κB/NLRP3 inflammasome central inflammatory pathway induced inflammation, fibrosis and proliferation under high-glucose conditions. Gm4419, which increased in high-glucose levels, upregulated nuclear NF-κB (p65/p50) expression and nuclear translocation from the cytoplasm to the nucleus, led to an enhanced nuclear NF-κB expression and NLRP3 inflammasome activation, and induced p50 binding to Gm44419 and NLRP3 inflammasome promoter regions. Subsequently, nuclear p50 promoted the transcription of Gm4419, increased the expression of nuclear Gm4419 that raised the expression of Gm4419 in cytoplasm of cells. Thus, they formed a positive feedback in Gm4419/NF-κB signaling. In the meantime, p50 promoted transcription of NLRP3 inflammasome and downstream genes: pro-inflammatory cytokines including mcp-1, TNF-α and IL-1β, and fibrosis biomarkers including Fn and Col.IV
Paper: LincRNA-Gm4419 knockdown ameliorates NF-κB/NLRP3 inflammasome-mediated inflammation in diabetic nephropathy. Hong Yi, et al. Cell Death Dis. 2017 Feb;8(2):e2583. PMC5386454, Figure 7
Pathway figure: A schematic representation of the proposed model: possible mechanism of Gm4419 via the NFKB/NLRP3 inflammasome central inflammatory pathway induced inflammation, fibrosis and proliferation under high-glucose conditions
